NAT8B: pathway-derived functional interactions
Reactome functional interaction network. Organism: Homo sapiens.

NAT8B acts on [catalysis] BACE1.